9,12-(Z,Z)-octadecadien-6-ynoate (cpd23514) in ModelSEED biochemistry

formula C18H27O2, charge -1, mass 276.0; SMILES CCCCC/C=C\C/C=C\CC#CCCCCC(=O)[O-]; InChIKey UECZBRRJYAZMDX-HZJYTTRNSA-M

Synonyms: (9Z,12Z)-octadeca-9,12-dien-6-ynoate; (9Z,12Z)-octadecadi-9,12-en-6-ynoate; (9Z,12Z)-octadecadien-6-ynoate; (9Z,12Z)-octadecadien-6-ynoic acid; 9,12-(Z,Z)-octadecadien-6-ynoic acid; all-cis-9,12-octadecadien-6-ynoate; all-cis-9,12-octadecadien-6-ynoic acid; cis-9,12-octadecadien-6-ynoate

MetaCyc CPD-12652

Formed in:
- O2 + Gamolenic acid + Donor-H2 <=> 2 H2O + Acceptor + 9,12-(Z,Z)-octadecadien-6-ynoate (rxn22048)
- H2O + NADP + 9-octadecenal => NADPH + 8 H+ + 9,12-(Z,Z)-octadecadien-6-ynoate (rxn36446, EC 1.2.1.5)
- H2O + NAD + 9-octadecenal => NADH + 8 H+ + 9,12-(Z,Z)-octadecadien-6-ynoate (rxn36447, EC 1.2.1.5)